Curated model of A. baumannii ATCC 19606 (BioModels MODEL2406250008): Glycine, serine and threonine metabolism; rn00680 Methane metabolism; rn01100 Metabolic pathways; rn01120 Microbial metabolism in diverse environments; rn01200 Carbon metabolism; rn01230 Biosynthesis of amino acids
Organism: Acinetobacter baumannii ATCC 19606 = CIP 70.34 = JCM 6841
3 reactions and 4 genes.

1. 3-Phospho-D-glycerate:NAD+ 2-oxidoreductase (R01513), EC 1.1.1.95
   3-Phospho-D-glycerate + NAD+ => NADH + 3-Phosphonooxypyruvate + H+  (cytoplasm)
   Genes: PROKKA_01492

2. 3-Phosphoserine:2-oxoglutarate aminotransferase (R04173), EC 2.6.1.52
   3-Phosphonooxypyruvate + L-Glutamate => 2-Oxoglutarate + O-Phospho-L-serine  (cytoplasm)
   Genes: PROKKA_01986

3. O-Phospho-L-serine phosphohydrolase (R00582), EC 3.1.3.3
   O-Phospho-L-serine + H2O => Orthophosphate + L-Serine  (cytoplasm)
   Genes: PROKKA_01285 or PROKKA_01819

Genes: PROKKA_01285, PROKKA_01819, PROKKA_01492, PROKKA_01986